Multi-strategy engineering unusual sugar TDP-l-mycarose biosynthesis to improve the production of 3-O-Alpha-mycarosylerythronolide B in Escherichia coli
Multi-strategy engineering unusual sugar TDP-l-mycarose biosynthesis to improve the production of 3-O-α-mycarosylerythronolide B in Escherichia coli. Zhifeng Liu, et al. Synth Syst Biotechnol. 2022 Jun;7(2):756-764. PMC8943214, F1

Metabolic strategies for improving the 3-O-α-mycarosylerythronolide B (MEB) production in E. coli. The scheme represents key metabolic pathways, metabolites and genes involved in the biosynthesis of MEB. Orange-coloured arrows indicate the main metabolic pathways of MEB; black-coloured arrows indicate the native metabolic pathways in E. coli; green-coloured arrows indicate the overexpression of the heterologous TDP-l-mycarose from Saccharopolyspora erythraea; the blue rectangle with dash line indicate the CRISPRi system based on l-arabinose. the pink circles indicate deletion of the genes; the green up arrows indicate the overexpression of genes; 6-dEB, 6-deoxyerythronolide B; EB, erythronolide B; MEB, 3-O-α-mycarosylerythronolide B; PPP, pentose phosphate pathway; G6P, glucose-6-phosphate; F6P, fructose-6-phosphate; PEP, phosphoenolpyruvate; PYR, pyruvate; G1P, glucose-1-phosphate; TDPG, TDP-glucose; TKDG, TDP-4-keto-6-deoxy-d-glucose; TDR, TDP-4-dehydro-l-rhamnose; TR, TDP-l-rhamnose; TKDA, TDP-4-oxo-2,6-dideoxy-d-allose; TMKDG, TDP-3-methyl-4-oxo-2,6-dideoxy-d-glucose; PKS, polyketide synthetase; eryF, C6-hydroxylase; eryBV, l-mycarosyltransferase; zwf, glucose-6-phosphate dehydrogenase; pgi, phosphoglucose isomerase; pykA, pyruvate kinase II; pykF, pyruvate kinase I; pgm, phosphoglucomutase; yihX, α-d-glucose-1-phosphate phosphatase; rfbA, glucose-1-phosphate thymidylyltransferase; rfbB, dTDP-glucose-4,6-dehydratase; rmlC, TDP-4-dehydrorhamnose-3,5-epimerase; rfbD, TDP-l-rhamnose synthase.
